methyl 2-(1-(5-fluoropentyl)-1H-indazole-3-carboxamide)-3,3-dimethylbutanoate
Homo sapiens, Comparative Toxicogenomics Database, MeSH C000628257

Methyl 2-(1-(5-fluoropentyl)-1H-indazole-3-carboxamide)-3,3-dimethylbutanoate results in increased activity of protein:
- CNR1, CNR2 (PMID 33236189)

Interactions in context:
- CYP3A4 protein results in increased metabolism of methyl 2-(1-(5-fluoropentyl)-1H-indazole-3-carboxamide)-3,3-dimethylbutanoate (PMID 33236189)
- CYP3A5 protein results in increased metabolism of methyl 2-(1-(5-fluoropentyl)-1H-indazole-3-carboxamide)-3,3-dimethylbutanoate (PMID 33236189)
- Probenecid inhibits the reaction [SLC22A8 protein results in increased uptake of methyl 2-(1-(5-fluoropentyl)-1H-indazole-3-carboxamide)-3,3-dimethylbutanoate metabolite] (PMID 33236189)
- SLC22A8 protein results in increased uptake of methyl 2-(1-(5-fluoropentyl)-1H-indazole-3-carboxamide)-3,3-dimethylbutanoate metabolite (PMID 33236189)
